Fe(III)-[cytochrome c3] (cpd42152) in ModelSEED biochemistry

Consumed in:
- H2 + 2 Fe(III)-[cytochrome c3] <=> 2 H+ + 2 Fe(II)-[cytochrome c3] (rxn49362)
- Sulfite + H2S + 2 Fe(III)-[cytochrome c3] <=> H2S2O3 + 2 Fe(II)-[cytochrome c3] (rxn53224)